Pathway figure: Hypoxia-inducible factor (HIF) pathway biology
Paper: Burden of Anemia in Chronic Kidney Disease: Beyond Erythropoietin. Ramy M. Hanna, et al. Adv Ther. 2021;38(1):52-75. PMC7854472, F1
Candidate Homo sapiens genes, from OCR of the figure and alias matching: VHL

Caption: Hypoxia-inducible factor (HIF) pathway biology. Under normoxic conditions, the HIF-α transcription factor subunit undergoes ubiquitination and proteasome degradation after prolyl hydroxylation (left side of figure). Under hypoxic conditions or pharmacologic HIF prolyl-hydroxylase inhibition, HIF-α is stabilized and, after heterodimerization with HIF-β, increases transcription of hypoxia-responsive genes, including those encoding erythropoietin (EPO) and iron metabolism (right side of figure). DCYTB duodenal cytochrome B, DMT1 divalent metal transporter 1, EPO erythropoietin, FPN ferroportin, OH hydroxide, PH prolyl hydroxylase, Ub ubiquitin, VHL von Hippel-Lindau protein
